Candidate Homo sapiens genes, from OCR of the figure and alias matching: GSK3B, AXIN2, LRP5, LRP6, CTNNB1, MSC

Caption: Wnt/β-catenin signaling pathway
Paper: Mechanistic Insights and Therapeutic Strategies in Osteoporosis: A Comprehensive Review. Nyruz Ramadan Elahmer, et al. Biomedicines. 2024 Aug;12(8). PMC11351389, F3
Pathway figure: Mechanistic Insights and Therapeutic Strategies in Osteoporosis: A Comprehensive Review
